MNXR130400: beta-galactosidase

Reaction: 2-Nitrophenyl-alpha-L-arabinopyranoside + H2O = 2-nitrophenol + alpha-L-arabinopyanose
Not balanced or not checked.
Compounds:
- 2-Nitrophenyl-alpha-L-arabinopyranoside (MNXM165992; sabiorkM:26372)
- H2O (WATER; mnx:WATER), H2O, charge 0, SMILES [H]O[H]
- 2-nitrophenol (MNXM3468; chebi:57703), C6H4NO3, charge -1, SMILES O=[N+]([O-])C1=C([O-])C=CC=C1
- alpha-L-arabinopyanose (MNXM735720; chebi:46987), C5H10O5, charge 0, SMILES O[C@@H]1[C@@H](O)[C@@H](O)CO[C@H]1O
EC numbers: 3.2.1.23 (beta-galactosidase)

The same reaction in each source database:
- SABIO-RK 11305: H2O + 2-Nitrophenyl-alpha-L-arabinopyranoside = alpha-L-Arabinose + o-Nitrophenol
